Organism: Mus musculus
Source: PhosphoSitePlus regulatory sites

Modified sites with a known effect (1):
- S405 phosphorylation: PNPRRVMsQEHLLGD | function: intracellular localization | process: neural plasticity; exocytosis, induced | PMID 33761345; 35534528

Protein: Shisa7 (shisa family member 7)
Protein type: Membrane protein, integral
UniProt: Q8C3Q5
